Organism: Homo sapiens

Regulation collected from pathway and interaction resources:
- Signalling regulators without a cited paper, each acts on [this gene product]: MAPK1 [iPTMnet]
- AR (Androgen receptor) regulates transcription of [this gene product] [HTRIdb; PMID 20610535]
- EGR1 (Early growth response protein 1) regulates transcription of [this gene product] [PAZAR, ReMap, DoRothEA confidence B; PMID 20690147]
- Transcription factors without a cited paper, each regulates transcription of [this gene product]: E2F1 [PAZAR, ReMap, RegNetwork, TRED, DoRothEA confidence A]

Intercellular roles and location: intracellular
NetPath pathways: Thymic stromal lymphopoietin (TSLP)

Target: PHLDB1
Identifier: Q86UU1
Protein name: Pleckstrin homology-like domain family B member 1